Reactions and enzymes of one metabolic pathway
1. alpha-D-glucose 1-phosphate = D-glucose 6-phosphate
   enzyme: phosphoglucosamine mutase (EC 5.4.2.10) [Escherichia coli K-12 glmM; Bacillus subtilis subsp. subtilis str. 168 glmM]; phosphoglucomutase (alpha-D-glucose-1,6-bisphosphate-dependent) (EC 5.4.2.2) [Homo sapiens PGM1, PGM2; Mus musculus Pgm1, Pgm2; Saccharomyces cerevisiae S288C PGM1, PGM2; Escherichia coli K-12 pgm; Arabidopsis thaliana At1g23190, At1g70730, PGMP; Bacillus subtilis subsp. subtilis str. 168 pgcA]; phosphoacetylglucosamine mutase (EC 5.4.2.3) [Homo sapiens PGM3; Mus musculus Pgm3; Saccharomyces cerevisiae S288C PCM1; Arabidopsis thaliana DRT101]; phosphoglucomutase (glucose-cofactor) (EC 5.4.2.5); phosphomannomutase (EC 5.4.2.8) [Homo sapiens PMM1, PMM2; Mus musculus Pmm1, Pmm2; Saccharomyces cerevisiae S288C SEC53; Escherichia coli K-12 manB; Arabidopsis thaliana PMM]
   note: natural substrates
   ids: KEGG R08639; MetaCyc PHOSPHOGLUCMUT-RXN,RXN-16999; SABIO-RK 12817,7674; BRENDA BR18,BS1162
2. maltose = alpha,alpha-trehalose
   enzyme: maltose alpha-D-glucosyltransferase (EC 5.4.99.16)
   note: natural substrates
   ids: KEGG R01557,R06218; MetaCyc 5.4.99.16-RXN; BRENDA BR248
3. ATP + maltose = ADP + alpha-maltose 1-phosphate
   enzyme: maltokinase (EC 2.7.1.175)
   note: natural substrates
   ids: MetaCyc RXN-12960; BRENDA BR50056
4. ADP-alpha-D-glucose + alpha-D-glucose-1-phosphate = ADP + alpha-maltose-1-phosphate
   enzyme: alpha-maltose-1-phosphate synthase (EC 2.4.1.342)
   note: natural substrates
   ids: MetaCyc RXN-18305; BRENDA BR51890
5. ADP-alpha-D-glucose + D-glucose 6-phosphate = ADP + alpha,alpha-trehalose 6-phosphate
   enzyme: alpha,alpha-trehalose-phosphate synthase (UDP-forming) (EC 2.4.1.15) [Saccharomyces cerevisiae S288C TPS1; Escherichia coli K-12 otsA; Arabidopsis thaliana TPS10, TPS11, TPS1, TPS2, TPS3, TPS4, TPS5, TPS6, TPS7, TPS8, TPS9]; alpha,alpha-trehalose-phosphate synthase (ADP-forming) (EC 2.4.1.347); alpha,alpha-trehalose-phosphate synthase (GDP-forming) (EC 2.4.1.36)
   note: natural substrates
   ids: MetaCyc RXN-761; BRENDA BR52167
6. alpha-Maltose 1-phosphate + Amylose(n) <=> Orthophosphate + Amylose(n+2)
   enzyme: starch synthase (maltosyl-transferring) (EC 2.4.99.16)
   note: natural substrates, polymer
   ids: MetaCyc RXN-13028
7. (1rarr4)-alpha-D-glucan = GlgE-glycogen
   enzyme: 1,4-alpha-glucan branching enzyme (EC 2.4.1.18) [Homo sapiens GBE1; Mus musculus Gbe1; Saccharomyces cerevisiae S288C GLC3; Escherichia coli K-12 glgB; Arabidopsis thaliana SBE2.1, SBE2.2, SBE3; Bacillus subtilis subsp. subtilis str. 168 glgB]
   note: Transfers a segment of a 1,4-α-D-glucan chain to a primary hydroxyl group in a similar glucan chain, forming a 1,6 branch point.  Converts amylose into amylopectin. The Common name requires a qualification depending on the product, glycogen or amylopectin, e.g. glycogen branching enzyme, amylopectin branching enzyme. The latter has frequently been termed Q-enzyme.; natural substrates, polymer
   ids: MetaCyc RXN-18777
8. alpha,alpha-trehalose 6-phosphate + H2O = alpha,alpha-trehalose + phosphate
   enzyme: alkaline phosphatase (EC 3.1.3.1) [Homo sapiens ALPP, ALPI, ALPG, ALPL; Mus musculus Iap, Alpg, Alpl; Saccharomyces cerevisiae S288C PHO8; Escherichia coli K-12 phoA; Bacillus subtilis subsp. subtilis str. 168 phoB, phoA, phoD]; validoxylamine A 7'-phosphate phosphatase (EC 3.1.3.101); trehalose-phosphatase (EC 3.1.3.12) [Saccharomyces cerevisiae S288C TPS2; Escherichia coli K-12 otsB; Arabidopsis thaliana TPPA, TPPB, TPPC, TPPD, TPPE, TPPF, TPPG, TPPH, TPPI, TPPJ]
   note: natural substrates
   ids: KEGG R02778,R06228; MetaCyc TREHALOSEPHOSPHA-RXN; SABIO-RK 2655; BRENDA BR15936
Gene names in square brackets are Swiss-Prot proteins with that EC number.

Pathway: glycogen biosynthesis III (from alpha-maltose 1-phosphate) (MetaCyc pathway; reactions matched in BKMS-react)